MNXR197091: reaction in the MetaNetX namespace

Reaction: cohumulone (MNXM1371302) + Acceptor (MNXM8975) + H2O (WATER) = a reduced two electron carrier (MNXM36) + O2 (MNXM735438) + deoxycohumulone (MNXM8552)
Not balanced or not checked.
EC numbers: 1.14.99.M4

The same reaction in each source database:
- MetaCyc RXN-7809: deoxycohumulone + dioxygen + a reduced two electron carrier => cohumulone + H2O + an oxidized electron carrier
